RHEA:59792: yersinopine + NADP(+) + H2O = (2S)-2-amino-4-{[(1S)-1-carboxy-2-(1H-imidazol-4-yl)ethyl]amino}butanoate + pyruvate + NADPH + H(+)

Left side:
- yersinopine [yersinopine(1−)]: CHEBI:143224; formula C13H19N4O6, charge -1; SMILES CC([NH2+][C@@H](CC[NH2+][C@@H](Cc1c[nH]cn1)C(=O)[O-])C(=O)[O-])C(=O)[O-]
- NADP(+) [NADP(3−)]: CHEBI:58349; formula C21H25N7O17P3, charge -3; SMILES NC(=O)c1ccc[n+]([C@@H]2O[C@H](COP(=O)([O-])OP(=O)([O-])OC[C@H]3O[C@@H](n4cnc5c(N)ncnc54)[C@H](OP(=O)([O-])[O-])[C@@H]3O)[C@@H](O)[C@H]2O)c1
- H2O [water]: CHEBI:15377; formula H2O, charge 0; SMILES O
Right side:
- (2S)-2-amino-4-{[(1S)-1-carboxy-2-(1H-imidazol-4-yl)ethyl]amino}butanoate [N-[(3S)-3-amino-3-carboxypropyl]-L-histidine dizwitterion]: CHEBI:143196; formula C10H16N4O4, charge 0; SMILES [NH3+][C@@H](CC[NH2+][C@@H](Cc1c[nH]cn1)C(=O)[O-])C(=O)[O-]
- pyruvate: CHEBI:15361; formula C3H3O3, charge -1; SMILES CC(=O)C(=O)[O-]
- NADPH [NADPH(4−)]: CHEBI:57783; formula C21H26N7O17P3, charge -4; SMILES NC(=O)C1=CN([C@@H]2O[C@H](COP(=O)([O-])OP(=O)([O-])OC[C@H]3O[C@@H](n4cnc5c(N)ncnc54)[C@H](OP(=O)([O-])[O-])[C@@H]3O)[C@@H](O)[C@H]2O)C=CC1
- H(+) [hydron]: CHEBI:15378; formula H, charge 1; SMILES [H+]
Reaction SMILES (left to right): CC([NH2+][C@@H](CC[NH2+][C@@H](CC1=CNC=N1)C(=O)[O-])C(=O)[O-])C(=O)[O-].NC(=O)C1=CC=C[N+]([C@@H]2O[C@H](COP(=O)([O-])OP(=O)([O-])OC[C@H]3O[C@@H](N4C=NC5=C4N=CN=C5N)[C@H](OP(=O)([O-])[O-])[C@@H]3O)[C@@H](O)[C@H]2O)=C1.[H]O[H]>>[NH3+][C@@H](CC[NH2+][C@@H](CC1=CNC=N1)C(=O)[O-])C(=O)[O-].CC(=O)C(=O)[O-].NC(=O)C1=CN([C@@H]2O[C@H](COP(=O)([O-])OP(=O)([O-])OC[C@H]3O[C@@H](N4C=NC5=C4N=CN=C5N)[C@H](OP(=O)([O-])[O-])[C@@H]3O)[C@@H](O)[C@H]2O)C=CC1.[H+]
Status: approved, chemically balanced.
Cross-references: MetaCyc RXN-19826

Enzymes curated in Swiss-Prot (1 proteins, 1 organisms):
- Yersinia pestis: y2835, Yersinopine synthase (Q8CKU7; physiological direction right-to-left; experimental; PMID:29618515)

Literature: PMID:29618515
